Reaction: D-mannose [side 1] = D-mannose [side 2]
Mass and charge balanced. Transport between compartments.
Compounds:
- D-mannose (MNXM1364107; chebi:4208), C6H12O6, charge 0, SMILES OC[C@H]1OC(O)[C@@H](O)[C@@H](O)[C@@H]1O

The same reaction in each source database:
- BiGG: D-Mannose [model boundary] = D-Mannose [extracellular]
- BiGG: D-Mannose [cytosol] = D-Mannose [extracellular]
- BiGG: D-Mannose [cytosol] = D-Mannose [endoplasmic reticulum]
- BiGG: D-Mannose [periplasm] = D-Mannose [extracellular]
- BiGG: D-Mannose [cytosol] = D-Mannose [Golgi]
- BiGG: D-Mannose [chloroplast] = D-Mannose [cytosol]
- BiGG: D-Mannose [cytosol] = D-Mannose [lysosome]
- Rhea: D-mannose(out) = D-mannose(in)
- SABIO-RK: D-Mannose [inside] <=> D-Mannose [outside]
- ModelSEED: D-Mannose [inside] = D-Mannose [outside]
- ModelSEED: D-Mannose [outside] = D-Mannose [inside]
- VMH: D-Mannose [extracellular] => D-Mannose [cytosol]
- VMH: D-Mannose [endoplasmic reticulum] => D-Mannose [cytosol]
- VMH: D-Mannose [extracellular] => D-Mannose [periplasm]
- VMH: D-Mannose [Golgi] => D-Mannose [cytosol]
- VMH: D-Mannose [lysosome] => D-Mannose [cytosol]

Names: D-Mannose exchange; Mannose transport (uniport); Mannose efflux from endoplasmic reticulum; D-mannose transport via diffusion (extracellular to periplasm); Mannose efflux from Golgi apparatus; Mannose transport, chloroplast; Mannose efflux from lysosome; D-mannose transport via diffusion; Low-affinity glucose transporter HXT1; MANtex; mannose transport; HXT1_3; mannose transport, chloroplast; R_MANth

Source identifiers: BiGG EX_man_e, BiGG MANt1r, BiGG MANter, BiGG MANtex, BiGG MANtg, BiGG MANth, BiGG MANtly, Rhea 78391, SABIO-RK 11452, ModelSEED rxn08886, ModelSEED rxn12997, ModelSEED rxn34389, VMH MANt1r, VMH MANter, VMH MANtex, VMH MANtg, VMH MANtly
MetaNetX MNXR145540
